A biochemical reaction

Equation
[F-actin]-L-methionine + NADPH + Oxygen + H+ <=> [F-actin]-L-methionine-(R)-S-oxide + NADP+ + H2O

Compounds
- H2O (C00001, H2O)
- NADPH (C00005, C21H30N7O17P3)
- NADP+ (C00006, C21H29N7O17P3)
- Oxygen (C00007, O2)
- H+ (C00080, H)
- [F-actin]-L-methionine (C21377, C6H10N2O2SR2)
- [F-actin]-L-methionine-(R)-S-oxide (C21378, C6H10N2O3SR2)

Substrate-product pairs
- [F-actin]-L-methionine / [F-actin]-L-methionine-(R)-S-oxide (RC00639)

The reaction described above: [F-actin]-L-methionine,NADPH:O2 S-oxidoreductase
KEGG reaction R11425

Enzymes
- F-actin monooxygenase (EC 1.14.13.225)
